Curated chemical-gene interactions, Comparative Toxicogenomics Database
Organism: Homo sapiens

Interactions in context:
- SLC5A8 protein results in increased transport of [the compound co-treated with Sodium] (PMID 15090606)

Compound: Fatty Acids, Volatile (MeSH D005232)
